AMFR-BAG6-FAF2 complex
Homo sapiens, CORUM

UbxD8 and gp78 were simultaneously present in a Bag6-containing complex. This observation would only be possible if Bag6 forms an oligomer that simultaneously interacts with these factors .

Synonyms: Bag6-gp78-UbxD8 complex
Functions: endoplasmic reticulum membrane; protein catabolic process; ERAD pathway
Cell line: HEK 293 cells
Purification: anti tag coimmunoprecipitation
Reference: PMID 23665563

Subunits (3):
- AMFR (autocrine motility factor receptor): E3 ubiquitin-protein ligase AMFR
- FAF2 (Fas associated factor family member 2): FAS-associated factor 2
- BAG6 (BAG cochaperone 6): Large proline-rich protein BAG6
